Organism: Homo sapiens
EC: 4.1.2.13

Function:
In vertebrates, 3 forms of this ubiquitous glycolytic enzyme are found, aldolase A in muscle, aldolase B in liver, and aldolase C in brain. The fructose bisphosphate aldolase class of enzymes catalyze two reactions: (1) the cleavage of 6-carbon fructose 1,6-bisphosphate (FBP) into the 3-carbon products dihydroxyacetone phosphate (DHAP) and glyceraldehyde 3-phosphate (G3P) and (2) the cleavage of 6-carbon fructose 1-phosphate (F1P) the 3-carbon products glyceraldehyde and DHAP. Aldolase B, unlike the other aldolase isoenzymes, is preferentially expressed in the liver and catalyzes both reactions (showing no preference for either). Aldolases A and C both prefer FBP as a substrate molecule (PMID: 11679716).

Reactions catalysed:
Fructose 1,6-bisphosphate <=> Dihydroxyacetone phosphate + D-Glyceraldehyde 3-phosphate
Fructose 1,6-bisphosphate => D-Glyceraldehyde 3-phosphate + Dihydroxyacetone phosphate

Enzyme or complex: Fructose-bisphosphate aldolase B  (Fructose-bisphosphate aldolase B, ALDOB, UniProt P05062)